Hexachlorocyclohexane
Caenorhabditis elegans, Comparative Toxicogenomics Database, MeSH D001556

Hexachlorocyclohexane results in increased expression of mRNA:
- act-1, ctl-3, gst-4, isp-1, nhx-2, par-6, skn-1, sod-1, sod-2, sod-4, sod-5 (PMID 32416425)
- ced-3, ced-4, ced-9, dpl-1, efl-1, efl-2, egl-38, mev-1, pax-2, sod-3 (PMID 33218777)
- unc-1 (PMID 34929275)

Hexachlorocyclohexane results in decreased expression of mRNA:
- ced-13, cep-1, ctl-1, egl-1, sir-2.1 (PMID 33218777)
- dat-1, dop-1, glr-1, mod-1 (PMID 34929275)
- mev-1, mtm-6, pept-1 (PMID 32416425)

Hexachlorocyclohexane affects the expression of mRNA:
- eat-4 (PMID 34929275)

Effects on cell and tissue processes:
- Hexachlorocyclohexane results in increased cell death, in Gonads (PMID 33218777)
- Hexachlorocyclohexane results in increased detection of oxidative stress, in Body Regions (PMID 32416425, 33218777)
- [Hexachlorocyclohexane results in increased detection of oxidative stress] which results in increased abundance of Lipofuscin, in Body Regions (PMID 32416425, 33218777)
- Hexachlorocyclohexane results in decreased developmental growth, in Body Regions (PMID 33218777)
- Hexachlorocyclohexane results in decreased growth, in Body Regions (PMID 32416425)
- Hexachlorocyclohexane results in decreased intestinal epithelial structure maintenance, in Intestines (PMID 32416425)
- Hexachlorocyclohexane affects larval locomotory behavior, in Body Regions (PMID 34929275)
- Hexachlorocyclohexane results in decreased locomotion involved in locomotory behavior, in Body Regions (PMID 32416425, 33218777)
- Hexachlorocyclohexane results in decreased locomotion involved in locomotory behavior, in Head (PMID 32416425)
- Hexachlorocyclohexane results in increased negative regulation of brood size, in Body Regions (PMID 32416425)
- Hexachlorocyclohexane results in increased neuron death, in Neurons (PMID 34929275)
- Hexachlorocyclohexane affects reactive oxygen species metabolic process, in Body Regions (PMID 33218777)
- [Hexachlorocyclohexane affects reactive oxygen species metabolic process] which results in increased abundance of Reactive Oxygen Species, in Body Regions (PMID 33218777)
- Hexachlorocyclohexane results in increased reactive oxygen species metabolic process, in Body Regions (PMID 32416425)
- [Hexachlorocyclohexane results in increased reactive oxygen species metabolic process] which results in increased abundance of Lipofuscin, in Body Regions (PMID 32416425)
